Phosphate bond hydrolysis by NUDT proteins

Organism: Homo sapiens
Source: Reactome R-HSA-2393930; GO: nucleobase-containing small molecule metabolic process (GO:0055086)

Enzymes that belong to the NUDT (Nudix) superfamily catalyze the hydrolysis of phosphodiester bonds in molecules including nucleoside triphosphates and diphosphates and nucleotide sugars. Family members are defined by the presence of an amino acid sequence motif shared with the E. coli MutT gene product, and are involved in diverse physiological processes (Mildvan et al. 2005; McLennan 2006).
The hydrolysis of nucleoside di and triphosphates whose purine bases have been oxidized, deaminated, or methylated may protect the cell from the mutational damage that would occur if modified deoxyribonucleotides were incorporated into DNA and from the aberrant protein synthesis that would occur if modified ribonucleotides were incorporated into mRNA (Iyama et al. 2010; Takagi et al. 2012). The hydrolysis of ADP ribose may prevent the aberrant spontaneous ADP ribosylation of cellular proteins that could occur were this molecule to accumulate to high levels in the cell (Perraud et al. 2003; Shen et al. 2003).
Evidence (PubMed): 20385596, 16378245, 12948489, 22556419, 15581572, 12427752

Parent pathway: Purine catabolism

Steps (the source gives no order):

Step 1. NUDT18 hydrolyses 8-oxo-GDP to 8-oxo-GMP
Reaction: H2O + 8-oxo-GDP(3-) → 8-oxo-GMP(2-) + Pi + H+
Compartment: cytosol
Enzyme or catalyst: NUDT18-1, 8-oxo-GDP phosphatase activity (EC 3.6.1.58)
NUDT18 (MTH3) catalyzes the reaction of 8-oxo-GDP and water to form 8-oxo-GMP and Pi (orthophosphate) (Takagi et al. 2012). The subcellular location of NUDT18 has not been established but is assumed to be cytosolic like NUDT1.
Evidence (PubMed): 22556419

Step 2. NUDT1 hydrolyses 2-oxo-dATP to 2-oxo-dAMP
Reaction: H2O + 2-oxo-dATP(4-) → 2-oxo-dAMP(2-) + H+ + PPi
Compartment: cytosol
Enzyme or catalyst: NUDT1, 2-hydroxy-dATP hydrolase activity
NUDT1 (MTH1) catalyzes the reaction of 2-oxo-dATP and water to form 2-oxo-dAMP and PPi (pyrophosphate). Four NUDT1 proteins have been identified, encoded by a single gene with alternative start codons (Oda et al. 1999). The shortest of these, NUDT1 p18, has been shown to catalyze hydrolysis of 2-oxo-dATP (Fujikawa et al. 1993; Sakai et al. 2002). The active enzyme is a monomer associated with a magnesium ion (Mishima et al. 2004). The longer isoforms all consist of the p18 polypeptide with aminoterminal extensions and are presumed to be active as well but have not been experimentally characterized. The p18 isoform is predominantly cytosolic (Kang et al. 1995). Its expression prevents the accumulation of modified adenosine bases in DNA in mutant mouse cells lacking endogenous NUDT1 activity, supporting the hypothesis that by cleaving 2-oxo-dATP and thus preventing its incorporation into DNA, NUDT1 provides a physiologically important defense against mutagenesis due to oxidative stress (Yoshimura et al. 2003).
Where:
  2-oxo-dATP(4-) = 2-hydroxy-dATP(4-)
  2-oxo-dAMP(2-) = 2-hydroxy-dAMP(2-)
  NUDT1 = any of NUDT1p18:Mg2+, NUDT1p21:Mg2+, NUDT1p22:Mg2+, NUDT1p26:Mg2+
  NUDT1p18:Mg2+ = complex of Mg2+, NUDT1-4
  NUDT1p21:Mg2+ = complex of Mg2+, NUDT1-3
  NUDT1p22:Mg2+ = complex of NUDT1-2, Mg2+
  NUDT1p26:Mg2+ = complex of Mg2+, NUDT1-1
Evidence (PubMed): 7782328, 11756418, 10536140, 15133035, 12857738, 10373420
Leads on, in another pathway, to: PPA1 hydrolyzes pyrophosphate to orthophosphate (in Pyrophosphate hydrolysis)

Step 3. ADPRM hydrolyses ADP-ribose to R5P and AMP
Reaction: ADP-D-ribose + H2O → AMP + R5P + 2 H+
Compartment: cytosol
Enzyme or catalyst: ADPRM:Mn2+, ADP-ribose diphosphatase activity (EC 3.6.1.13)
Manganese-dependent ADP-ribose/CDP-alcohol diphosphatase (ADPRM:Mn2+) can mediate the hydrolysis of ADP-ribose and less efficiently, CDP-alcohols and 2',3'-cAMP (Cabezas et al. 2015).
Where:
  R5P = D-ribofuranose 5-phosphate(2-)
  ADPRM:Mn2+ = complex of Mn2+, ADPRM
Evidence (PubMed): 25692488

Step 4. NUDT18 hydrolyses 8-oxo-dADP to 8-oxo-dAMP
Reaction: 8-oxo-dADP(3-) + H2O → Pi + 8-oxo-dAMP(2-) + H+
Compartment: cytosol
Enzyme or catalyst: NUDT18-1, 8-hydroxy-dADP phosphatase activity
NUDT18 (MTH3) catalyzes the reaction of 8-oxo-dADP and water to form 8-oxo-dAMP and Pi (orthophosphate) (Takagi et al. 2012). The subcellular location of NUDT18 has not been established but is assumed to be cytosolic like NUDT1.
Evidence (PubMed): 22556419

Step 5. NUDT15 hydrolyses 8-oxo-dGTP to 8-oxo-dGMP
Reaction: 8-oxo-dGTP(4-) + H2O → 8-oxo-dGMP(2-) + H+ + PPi
Compartment: cytosol
Enzyme or catalyst: NUDT15, 8-oxo-7,8-dihydrodeoxyguanosine triphosphate pyrophosphatase activity (EC 3.6.1.55)
NUDT15 (MTH2) catalyzes the reaction of 8-oxo-dGTP and water to form 8-oxo-dGMP and PPi (pyrophosphate). Cai et al. (2003) first identified this activity in studies of the homologous mouse protein; the activity of the human NUDT15 protein has since been confirmed experimentally (Takagi et al. 2012).
Evidence (PubMed): 12767940, 22556419

Step 6. NUDT1 hydrolyses 8-oxo-dATP to 8-oxo-dAMP
Reaction: 8-oxo-dATP(4-) + H2O → 8-oxo-dAMP(2-) + H+ + PPi
Compartment: cytosol
Enzyme or catalyst: NUDT1, 8-oxo-(d)RTP hydrolase activity (EC 3.6.1.9)
NUDT1 (MTH1) catalyzes the reaction of 8-oxo-dATP and water to form 8-oxo-dAMP and PPi (pyrophosphate). Four NUDT1 proteins have been identified, encoded by a single gene with alternative start codons (Oda et al. 1999). The shortest of these, NUDT1 p18, has been shown to catalyze hydrolysis of 8-oxo-dATP (Fujikawa et al. 2001). The active enzyme is a monomer associated with a magnesium ion (Mishima et al. 2004). The longer isoforms all consist of the p18 polypeptide with aminoterminal extensions and are presumed to be active as well, but have not been experimentally characterized. The p18 isoform is predominantly cytosolic (Kang et al. 1995). Its expression prevents the accumulation of modified adenosine bases in DNA in mutant mouse cells lacking endogenous NUDT1 activity, supporting the hypothesis that by cleaving 8-oxo-dATP and thus preventing its incorporation into DNA, NUDT1 provides a physiologically important defense against mutagenesis due to oxidative stress (Yoshimura et al. 2003).
Evidence (PubMed): 7782328, 10536140, 15133035, 12857738, 10373420
Leads on, in another pathway, to: PPA1 hydrolyzes pyrophosphate to orthophosphate (in Pyrophosphate hydrolysis)

Step 7. Mitochondrial NUDT9 hydrolyses ADP-ribose to R5P and AMP
Reaction: ADP-Rib + H2O → AMP + R5P + 2 H+
Compartment: mitochondrial matrix
Enzyme or catalyst: NUDT9, ADP-ribose diphosphatase activity (active unit: NUDT9-1) (EC 3.6.1.13)
Mitochondrial NUDT9 (ADP-ribose pyrophosphatase) catalyzes the hydrolysis of ADP-ribose to form AMP and D-ribose 5-phosphate. The active enzyme is the longer of two isoforms generated by alternative splicing and is a monomer complexed with two magnesium ions (Perraud et al. 2003; Shen et al. 2003).
Where:
  ADP-Rib = ADP-D-ribose(2-)
  NUDT9 = complex of NUDT9-1, 2 Mg2+
Evidence (PubMed): 12948489, 12427752

Step 8. NUDT16 hydrolyses IDP to IMP
Reaction: IDP + H2O → H+ + Pi + IMP
Compartment: nucleoplasm
Enzyme or catalyst: NUDT16 dimer, IDP phosphatase activity (EC 3.6.1.64)
Activated by: Mg2+
NUDT16 dimer catalyzes the reaction of IDP and water to form IMP and Pi (orthophosphate). Mg++ is required for enzymatic activity. The protein is mostly located in the nucleus and concentrated in the nucleolus, where it can also mediate the decapping of U8 small nucleolar RNA (Iyama et al. 2010; Peculis et al. 2007).
Where:
  NUDT16 dimer = complex of 2 NUDT16
Evidence (PubMed): 20385596, 17567574

Step 9. NUDT1 hydrolyzes N6-methyl-ATP to N6-methyl-AMP
Reaction: N(6)-methyl-ATP(4-) + H2O → N(6)-methyl-AMP(2-) + H+ + PPi
Compartment: cytosol
Enzyme or catalyst: NUDT1, hydrolase activity, acting on acid anhydrides, in phosphorus-containing anhydrides (EC 3.6.1)
NUDT1 (MTH1) catalyzes the reaction of N6-methyl-ATP and water to form N6-methyl-AMP and PPi (pyrophosphate) (Scaletti et al. 2020). Four NUDT1 proteins have been identified, encoded by a single gene with alternative start codons (Oda et al. 1999). The shortest of these, NUDT1 p18, has been shown to be enzymatically active as a monomer associated with a magnesium ion (Mishima et al. 2004; Sakumi et al. 1993; Takagi et al. 2012). The longer isoforms all consist of the p18 polypeptide with aminoterminal extensions and are presumed to be active as well but have not been experimentally characterized. The p18 isoform is predominantly cytosolic (Kang et al. 1995). While NUDT1 acts less efficiently on N6-methyl-ATP than on N6-methyl-dATP, the intracellular concentration of the latter molecule is likely much greater, consistent with a physiological role for this reaction (Scaletti et al. 2020).
Evidence (PubMed): 7782328, 10536140, 32144205, 8226881, 15133035, 22556419
Leads on, in another pathway, to: PPA1 hydrolyzes pyrophosphate to orthophosphate (in Pyrophosphate hydrolysis); Deamination of N6-methyl-AMP to form IMP (in Purine salvage)

Step 10. Cytosolic NUDT5 hydrolyses ADP-ribose to R5P and AMP
Reaction: ADP-D-ribose + H2O → AMP + R5P + 2 H+
Compartment: cytosol
Enzyme or catalyst: NUDT5 dimer, ADP-ribose diphosphatase activity (active unit: NUDT5) (EC 3.6.1.13)
Cytosolic NUDT5 dimer (ADP-ribose pyrophosphatase) catalyzes the hydrolysis of ADP-ribose to form AMP and D-ribose 5-phosphate. Each NUDT5 subunit is associated with three magnesium ions (Zha et al. 2006, 2008). NUDT5 also catalyzes the hydrolysis of 8-oxo-dGTP but with a strongly alkaline pH optimum (Ito et al. 2011) so the physiological relevance of this reaction is unclear and it is not annotated here.
Where:
  NUDT5 dimer = complex of 2 NUDT5, 6 Mg2+
Evidence (PubMed): 18462755, 21389046, 17052728

Step 11. NUDT1 hydrolyses 8-oxo-dGTP to 8-oxo-dGMP
Reaction: 8-oxo-dGTP(4-) + H2O → 8-oxo-dGMP(2-) + H+ + PPi
Compartment: cytosol
Enzyme or catalyst: NUDT1, 8-oxo-7,8-dihydrodeoxyguanosine triphosphate pyrophosphatase activity (EC 3.6.1.55)
NUDT1 (MTH1) catalyzes the reaction of 8-oxo-dGTP and water to form 8-oxo-dGMP and PPi (pyrophosphate). Four NUDT1 proteins have been identified, encoded by a single gene with alternative start codons (Oda et al. 1999). The shortest of these, NUDT1 p18, has been biochemically (Sakumi et al. 1993; Takagi et al. 2012) and structurally (Mishima et al. 2004) characterized and shown to catalyze hydrolysis of 8-oxo-dGTP. The active enzyme is a monomer associated with a magnesium ion (Mishima et al. 2004). The longer isoforms all consist of the p18 polypeptide with aminoterminal extensions and are presumed to be active as well but have not been experimentally characterized. The p18 isoform is predominantly cytosolic (Kang et al. 1995). Its expression prevents the accumulation of oxo-guanine bases in DNA in mutant mouse cells lacking endogenous NUDT1 activity (Yoshimura et al. 2003).
Together, these data support the hypothesis that by cleaving 8-oxo-dGTP and thus preventing its incorporation into DNA NUDT1 provides a physiologically important defense against mutagenesis due to oxidative stress.
Evidence (PubMed): 7782328, 10536140, 8226881, 15133035, 22556419, 12857738

Step 12. NUDT1 hydrolyses 2-oxo-ATP to 2-oxo-AMP
Reaction: 2-oxo-ATP(4-) + H2O → 2-oxo-AMP(2-) + H+ + PPi
Compartment: cytosol
Enzyme or catalyst: NUDT1, 2-hydroxy-ATP hydrolase activity
NUDT1 (MTH1) catalyzes the reaction of 2-oxo-ATP and water to form 2-oxo-AMP and PPi (pyrophosphate). Four NUDT1 proteins have been identified, encoded by a single gene with alternative start codons (Oda et al. 1999). The shortest of these, NUDT1 p18, has been shown to catalyze hydrolysis of 2-oxo-ATP (Fujikawa et al. 2001). The active enzyme is a monomer associated with a magnesium ion (Mishima et al. 2004). The longer isoforms all consist of the p18 polypeptide with aminoterminal extensions and are presumed to be active as well, but have not been experimentally characterized. The p18 isoform is predominantly cytosolic (Kang et al. 1995).
Evidence (PubMed): 7782328, 15133035, 11139615
Leads on, in another pathway, to: PPA1 hydrolyzes pyrophosphate to orthophosphate (in Pyrophosphate hydrolysis)

Step 13. NUDT15 hydrolyses 8-oxo-dGDP to 8-oxo-dGMP
Reaction: H2O + 8-oxo-dGDP(3-) → Pi + 8-oxo-dGMP(2-) + H+
Compartment: cytosol
Enzyme or catalyst: NUDT15, 8-oxo-dGDP phosphatase activity (EC 3.6.1.58)
NUDT15 (MTH2) catalyzes the reaction of 8-oxo-dGDP and water to form 8-oxo-dGMP and Pi (orthophosphate) (Takagi et al. 2012). The subcellular location of NUDT15 has not been established but is assumed to be cytosolic like NUDT1.
Evidence (PubMed): 22556419

Step 14. NUDT1 hydrolyzes N6-methyl-dATP to N6-methyl-dAMP
Reaction: N(6)-methyl-dATP(4-) + H2O → H+ + PPi + N(6)-methyl-dAMP(2-)
Compartment: cytosol
Enzyme or catalyst: NUDT1, hydrolase activity, acting on acid anhydrides, in phosphorus-containing anhydrides (EC 3.6.1)
NUDT1 (MTH1) catalyzes the reaction of N6-methyl-dATP and water to form N6-methyl-dAMP and PPi (pyrophosphate) (Scaletti et al. 2020). Four NUDT1 proteins have been identified, encoded by a single gene with alternative start codons (Oda et al. 1999). The shortest of these, NUDT1 p18, has been shown to be enzymatically active as a monomer associated with a magnesium ion (Mishima et al. 2004; Sakumi et al. 1993; Takagi et al. 2012). The longer isoforms all consist of the p18 polypeptide with aminoterminal extensions and are presumed to be active as well but have not been experimentally characterized. The p18 isoform is predominantly cytosolic (Kang et al. 1995).
Evidence (PubMed): 7782328, 10536140, 32144205, 8226881, 15133035, 22556419
Leads on, in another pathway, to: PPA1 hydrolyzes pyrophosphate to orthophosphate (in Pyrophosphate hydrolysis); MAPDA hydrolyzes N6-methyl-dAMP to dIMP and methylamine (in Purine salvage)

Step 15. NUDT1 hydrolyzes O6-methyl-dGTP to O6-methyl-dGMP
Reaction: O(6)-methyl-dGTP(4-) + H2O → O(6)-methyl-dGMP(2-) + H+ + PPi
Compartment: cytosol
Enzyme or catalyst: NUDT1, hydrolase activity, acting on acid anhydrides, in phosphorus-containing anhydrides (EC 3.6.1)
NUDT1 (MTH1) catalyzes the reaction of O6-methyl-dGTP and water to form O6-methyl-dGMP and PPi (pyrophosphate) (Jemth et al. 2018). Four NUDT1 proteins have been identified, encoded by a single gene with alternative start codons (Oda et al. 1999). The shortest of these, NUDT1 p18, has been shown to be enzymatically active as a monomer associated with a magnesium ion (Mishima et al. 2004; Sakumi et al. 1993; Takagi et al. 2012). The longer isoforms all consist of the p18 polypeptide with aminoterminal extensions and are presumed to be active as well but have not been experimentally characterized. The p18 isoform is predominantly cytosolic (Kang et al. 1995).
Evidence (PubMed): 7782328, 10536140, 8226881, 15133035, 30304478, 22556419
Leads on, in another pathway, to: PPA1 hydrolyzes pyrophosphate to orthophosphate (in Pyrophosphate hydrolysis)

Step 16. NUDT16 hydrolyses dIDP to dIMP
Reaction: H2O + dIDP → dIMP + H+ + Pi
Compartment: nucleoplasm
Enzyme or catalyst: NUDT16 dimer, dIDP phosphatase activity
Activated by: Mg2+
NUDT16 dimer catalyzes the reaction of dIDP and water to form dIMP and Pi (orthophosphate). Mg++ is required for enzymatic activity. The protein is mostly located in the nucleus and concentrated in the nucleolus, where it can also mediate the decapping of U8 small nucleolar RNA (Iyama et al. 2010; Peculis et al. 2007).
Where:
  dIDP = 2'-deoxyinosine 5'-diphosphate(3-)
  dIMP = 2'-deoxyinosine 5'-phosphate(2-)
Evidence (PubMed): 20385596, 17567574

Step 17. NUDT18 hydrolyses 8-oxo-dGDP to 8-oxo-dGMP
Reaction: H2O + 8-oxo-dGDP(3-) → Pi + 8-oxo-dGMP(2-) + H+
Compartment: cytosol
Enzyme or catalyst: NUDT18-1, 8-oxo-dGDP phosphatase activity (EC 3.6.1.58)
NUDT18 (MTH3) catalyzes the reaction of 8-oxo-dGDP and water to form 8-oxo-dGMP and Pi (orthophosphate) (Takagi et al. 2012). The subcellular location of NUDT18 has not been established but is assumed to be cytosolic like NUDT1.
Evidence (PubMed): 22556419

Members (7): ADPRM, NUDT1, NUDT15, NUDT16, NUDT18, NUDT5, NUDT9